(3beta,5alpha,17beta)-3-hydroxyandrostan-17-yl sulfate + NADP(+) = 5alpha-dihydrotestosterone sulfate + NADPH + H(+)
Rhea reaction RHEA:53120

Left side:
- (3beta,5alpha,17beta)-3-hydroxyandrostan-17-yl sulfate [(3β,5α,17β)-3-hydroxyandrostan-17-yl sulfate(1−)]: CHEBI:136983; formula C19H31O5S, charge -1; SMILES C[C@]12CC[C@H](O)C[C@@H]1CC[C@@H]1[C@@H]2CC[C@]2(C)[C@@H](OS(=O)(=O)[O-])CC[C@@H]12
- NADP(+) [NADP(3−)]: CHEBI:58349; formula C21H25N7O17P3, charge -3; SMILES NC(=O)c1ccc[n+]([C@@H]2O[C@H](COP(=O)([O-])OP(=O)([O-])OC[C@H]3O[C@@H](n4cnc5c(N)ncnc54)[C@H](OP(=O)([O-])[O-])[C@@H]3O)[C@@H](O)[C@H]2O)c1
Right side:
- 5alpha-dihydrotestosterone sulfate [5α-dihydrotestosterone sulfate(1−)]: CHEBI:136982; formula C19H29O5S, charge -1; SMILES C[C@]12CCC(=O)C[C@@H]1CC[C@@H]1[C@@H]2CC[C@]2(C)[C@@H](OS(=O)(=O)[O-])CC[C@@H]12
- NADPH [NADPH(4−)]: CHEBI:57783; formula C21H26N7O17P3, charge -4; SMILES NC(=O)C1=CN([C@@H]2O[C@H](COP(=O)([O-])OP(=O)([O-])OC[C@H]3O[C@@H](n4cnc5c(N)ncnc54)[C@H](OP(=O)([O-])[O-])[C@@H]3O)[C@@H](O)[C@H]2O)C=CC1
- H(+) [hydron]: CHEBI:15378; formula H, charge 1; SMILES [H+]
Reaction SMILES (left to right): [H][C@@]12CC[C@]3([H])[C@]([H])(CC[C@]4(C)[C@@H](OS(=O)(=O)[O-])CC[C@@]34[H])[C@@]1(C)CC[C@H](O)C2.NC(=O)C1=CC=C[N+]([C@@H]2O[C@H](COP(=O)([O-])OP(=O)([O-])OC[C@H]3O[C@@H](N4C=NC5=C4N=CN=C5N)[C@H](OP(=O)([O-])[O-])[C@@H]3O)[C@@H](O)[C@H]2O)=C1>>[H][C@@]12CC[C@]3([H])[C@]([H])(CC[C@]4(C)[C@@H](OS(=O)(=O)[O-])CC[C@@]34[H])[C@@]1(C)CCC(=O)C2.NC(=O)C1=CN([C@@H]2O[C@H](COP(=O)([O-])OP(=O)([O-])OC[C@H]3O[C@@H](N4C=NC5=C4N=CN=C5N)[C@H](OP(=O)([O-])[O-])[C@@H]3O)[C@@H](O)[C@H]2O)C=CC1.[H+]
Status: approved, chemically balanced.

Enzymes curated in Swiss-Prot (8 proteins, 5 organisms):
- Homo sapiens (Human): AKR1C4, Aldo-keto reductase family 1 member C4 (P17516; physiological direction right-to-left; experimental; PMID:19218247); AKR1C1, Aldo-keto reductase family 1 member C1 (Q04828; physiological direction right-to-left; experimental; PMID:19218247)
- Bos taurus (Bovine): AKR1C4, Aldo-keto reductase family 1 member C4 (P52898; physiological direction right-to-left; by similarity)
- Macaca fascicularis (Crab-eating macaque) (Cynomolgus monkey): AKR1C4, Aldo-keto reductase family 1 member C4 (Q95JH5; physiological direction right-to-left; by similarity); AKR1C1, Aldo-keto reductase family 1 member C1 (Q95JH7; physiological direction right-to-left; by similarity)
- Macaca fuscata fuscata (Japanese macaque): AKR1C4, Aldo-keto reductase family 1 member C4 (Q95JH4; physiological direction right-to-left; by similarity); AKR1C1, Aldo-keto reductase family 1 member C1 (Q95JH6; physiological direction right-to-left; by similarity)
- Pongo abelii (Sumatran orangutan) (Pongo pygmaeus abelii): AKR1C1, Aldo-keto reductase family 1 member C1 (Q5REQ0; physiological direction right-to-left; by similarity)

Literature: PMID:19218247
